OptFlux repository model iFap484: Enterochelin
Organism: Faecalibacterium prausnitzii
1 reaction and 9 genes.

- ATP_C10H16N5O13P3 [cytosol] + H2O_H2O [cytosol] + Fe-enterobactin_C30H27FeN3O15 [extraorganism] -> ADP_C10H15N5O10P2 [cytosol] + H+ [cytosol] + Phosphate_H3O4P [cytosol] + Fe-enterobactin_C30H27FeN3O15 [cytosol]. Fe-enterobactin transport via ABC system (periplasm) (EC 3.6.3.34), encoded by FAEPRAA2165_01461 and FAEPRAA2165_02911 and FAEPRAA2165_03107 and FAEPRAA2165_01462 and FAEPRAA2165_01463 and FAEPRAA2165_02910 and FAEPRAA2165_03110 and FAEPRAA2165_01464 and FAEPRAA2165_03108.

Genes: FAEPRAA2165_01461, FAEPRAA2165_02911, FAEPRAA2165_03107, FAEPRAA2165_01462, FAEPRAA2165_01463, FAEPRAA2165_02910, FAEPRAA2165_03110, FAEPRAA2165_01464, FAEPRAA2165_03108